Organism: Mus musculus

Ligands in cell-cell communication lists:
1. H2-K1|H2-D1|H2-Q4|H2-Q7|H2-Q10: listed by Baccin 2020; membrane ligand; curators' verdict: correct; KEGG map 04650

Receptor: Klre1
Protein name: Killer cell lectin-like receptor subfamily E member 1